Inferring hidden causal relations between pathway members using reduced Google matrix of directed biological networks
Inferring hidden causal relations between pathway members using reduced Google matrix of directed biological networks. José Lages, et al. PLoS One. 2018;13(1):e0190812. PMC5784915, F7

The meaning of the node and edge colors is the same as in besides those regulations which disappear in “cancer” network compared to “normal” network (shown by interrupted line arrows).

Automatic matches of the figure's words to Homo sapiens gene names (unchecked): MELK, CDC25B, CDKN2C, PCNA, CCNA2, CDK1, MCM2, PBK, RRM2, DBF4, ESPL1, FN1, FEN1, FOXM1, ECT2, RACGAP1, CEP55, AURKB, BLM, GPSM2, AURKA, NDC80, KIF2C, CKAP2, VRK1, CDCA3, CDCA7, CCNB1, DTL, CDCA8, SPAG5, ECT
